Nefazodone Drug Metabolism Action Pathway (SMP0143569, PW145237)

Organism: Homo sapiens
Category: Drug Action

Compounds and other labels in the diagram
Nefazodone